Candidate Homo sapiens genes, from OCR of the figure and alias matching: CTNNB1, APC, MST1, GSK3B, LATS1, LATS2

Caption: Proposed mechanisms of YAP/TAZ activation in CMS4 CRC. YAP/TAZ activation in CRC may operate through inactivation of negative regulatory mechanisms (red arrows): inactivation of the core kinases of the Hippo pathway, MST1/2 and LATS1/2, or inactivation of the ß-catenin destruction complex composed of APC, Axin and GSK3ß. YAP/TAZ activation can also occur through positive mechanisms of the regulation (black arrows) such as downstream from Gp130 via the src kinase family (SFK). In CMS4 CRC, YAP/TAZ activation is promoted by the cellular prion protein PrPC. Candidate upstream regulators of YAP/TAZ in CMS4 CRC are VEGFR, prostaglandins (PGE2) acting through the G-protein receptor coupled (GPCR) EP4 receptor or matrix stiffness resulting from the tumour infiltration by cancer-associated fibroblasts (CAF). Red and black arrows indicate negative and positive mechanisms of regulation, respectively.
Paper: YAP/TAZ Signalling in Colorectal Cancer: Lessons from Consensus Molecular Subtypes. Sophie Mouillet-Richard, et al. Cancers (Basel). 2020 Nov;12(11):3160. PMC7692643, F6
Pathway figure: Proposed mechanisms of YAP/TAZ activation in CMS4 CRC
